Kinetic measurements of one enzymatic reaction
Agrobacterium tumefaciens: In C-halide compounds (EC 3.8.1), hheC (Q93D82). Source: Kinetic mechanism and enantioselectivity of halohydrin dehalogenase from Agrobacterium radiobacter (PMID 12731879).
  - forward direction; rate law Michaelis-Menten; recombinant; pH 7.5, 30 °C; Km(2-Bromoethanol) 0 to 0.0002 M, kcat/Km(2-Bromoethanol) 6.2e+04 M^-1 s^-1, kcat 12.4 s^-1

Reaction: 2-Bromoethanol <-> Ethylene oxide + Hydrobromic acid (SABIO-RK)